4-(3-(4-(1-methyl-1H-pyrazol-5-yl)phenylthio)phenyl)-tetrahydro-2H-pyran-4-carboxamide
organism not stated, Comparative Toxicogenomics Database, MeSH C550724

4-(3-(4-(1-methyl-1H-pyrazol-5-yl)phenylthio)phenyl)-tetrahydro-2H-pyran-4-carboxamide results in decreased activity of protein:
- ALOX5 (PMID 21739938)
